Regulation of autophagy enabled by rmc1 Drer
GO-CAM causal activity model. Organism: Danio rerio.
Gene products: rmc1

Activities:
1. activity of rmc1 [mutant phenotype: PMID 37216550]
   is causally upstream of or within regulation of axonogenesis [mutant phenotype: PMID 37216550]

2. activity of rmc1 [mutant phenotype: PMID 37216550]
   is causally upstream of or within regulation of autophagy [mutant phenotype: PMID 37216550]

3. activity of rmc1 [mutant phenotype: PMID 37216550]
   is causally upstream of or within swimming behavior [mutant phenotype: PMID 37216550]